Relations of Homo sapiens TCTN1 in Comparative Toxicogenomics Database, through Pathway Commons

TCTN1 is affected by Arsenic [PMID 32525701]; Selenium [PMID 19244175]; Vitamin E [PMID 19244175]; acrolein [PMID 32699268]; all-trans-retinoic acid [PMID 33167477]; alpha-pinene [PMID 32699268]; antimycin A [PMID 33512557]; aristolochic acid A [PMID 33212167]; atrazine [PMID 22378314]; benzo[a]pyrene [PMID 30157460]; copper(II) sulfate [PMID 19549813]; cyclosporin A [PMID 25562108]; deguelin [PMID 33512557]; doxorubicin [PMID 29803840]; lead(0) [PMID 19921347]; methylmercury chloride [PMID 28001369]; nickel sulfate [PMID 22714537]; ozone [PMID 32699268]; phenobarbital [PMID 19159669]; picoxystrobin [PMID 33512557]; rotenone [PMID 33512557]; sunitinib [PMID 31533062]; tebufenpyrad [PMID 33512557]; testosterone [PMID 33359661]; tunicamycin [PMID 29453283].
TCTN1 is affected by valproic acid [PMID 25979313]; volatile organic compound [PMID 32699268].